Pathway figure: Canonical activation of the WNT/Beta-catenin pathway
Paper: Molecular Mechanisms in Tumorigenesis of Hepatocellular Carcinoma and in Target Treatments—An Overview. Raluca-Margit Szilveszter, et al. Biomolecules. 2024 Jun;14(6). PMC11201617, F2
Text mining of the figure suggests these Homo sapiens genes: CTNNB1, GSK3B, APC, GLUL, TBX3, OAT, SP5, LGR5

Caption: Canonical activation of the WNT/β-catenin pathway. (a) In the absence of WNT/β-catenin cascade activation, there is an intracytoplasmic pool of β-catenin that is phosphorylated by a protein complex, known as the “destruction complex” (formed from the GSK-3β, Axin, APC, and CKI1α proteins) that will ubiquitinate the β-catenin, undergoing proteasomal degradation. As a result, β-catenin does not interact with the transcription factors. (b) When the Frizzled receptor binds any member of the WNT ligand family (WNT 1, 2, 3, 8a, 8b, 10a, 10b), it activates the pathway and β-catenin is translocated to the nucleus, where it interacts with the transcription factors (TCF/LEF, Pygo, Bcl-9, Gro/TLE) that in turn trans-activate (arrow) genes known to be associated with cell development, proliferation, and WNT regulation. LRP—low-density lipoprotein receptor-related protein; WNT—Wingless/Integrated; CKIα—casein kinase Iα; GSK-3β—glycogen synthase kinase-3 beta; APC—adenomatous polyposis coli; TCF/LEF—T-cell factor/lymphoid enhancer factor; Pygo—Pygopus protein; Bcl-9—B-cell lymphoma 9 protein; Gro/TLE—Drosophila Groucho/transducin-like enhancers of split; GLUL—glutamate-ammonia ligase; TBX3—T-box transcription factor 3; OAT—ornithine aminotransferase; HIF-1α—hypoxia inducible factor 1 subunit alpha; FOXO—forkhead box protein O1; SOX—SRY-related HMG-box genes; AXIN 2 gene; SP5—Sp5 transcription factor
